Regulon: DVUA0057 regulon
Species: Desulfovibrio salexigens DSM 2638
Database: RegPrecise 3
Biological process: Biofilm formation
Regulator family: Fis
Regulog: DVUA0057 - Desulfovibrionales
Regulator type: Transcription factor
Size: 2 genes in 1 operons
Method: comparative genomics reconstruction; positions are relative to the first gene's start codon

Regulated operons:
- Desal_2192-Desal_2191. Site: TGTCAAAATGCCCGGCA at -283 (score 4.2). Genes: Desal_2192: protein of unknown function DUF81; Desal_2191: hypothetical membrane protein.
